MNXR199009: reaction in the MetaNetX namespace

Reaction: UDP (MNXM1102130) + G13196 (MNXM1566047) = G13195 (MNXM1566046) + UDP-D-glucose (MNXM739642)
Not balanced or not checked.
Compounds:
- UDP (MNXM1102130; keggG:G10619)
- G13196 (MNXM1566047; keggG:G13196)
- G13195 (MNXM1566046; keggG:G13195)
- UDP-D-glucose (MNXM739642; keggG:G10608)
EC numbers: 2.4.1.-

The same reaction in each source database:
- KEGG R12817: UDP-D-glucose + G13195 <=> UDP + G13196
